Organism: Saccharomyces cerevisiae S288C
Source: CYC2008 curated catalogue

Subunits:
1. HAP2
2. HAP3
3. HAP4
4. HAP5

Method: Reconstituted Complex
References: PMID 9372932

Complex: CCAAT-binding factor complex